A pathway in Bos taurus.

How the pathway is wired (the order is not curated; it follows the arrows of the diagram):
1. EDN1 -> (EDNRA, EDNRB)
2. (EDNRA, EDNRB) -> PLA2G4A (dashed line)
3. Cell Membrane Phospholipids -> Arachidonic Acid (inhibited by (ANXA3, ANXA8 (ANXA8L1), ANXA5, ANXA1, ANXA4, ANXA6, ANXA2), SCGB1A1; catalysed by PLA2G4A)
4. Arachidonic Acid + Cortisol -> Prostaglandin H2 (promoted by (PGHS-2 (PTGS2), PTGS1))
5. Prostaglandin H2 -> PGI2 (promoted by (PTGIS, TBXAS1, PTGDS))
6. Prostaglandin H2 -> TXA2 (promoted by (PTGIS, TBXAS1, PTGDS))
7. Prostaglandin H2 -> PGE2 (promoted by (PTGIS, TBXAS1, PTGDS))
8. Prostaglandin H2 -> PGF2a (promoted by (PTGIS, TBXAS1, PTGDS))
9. PGI2 -> Inactive Metabolites (promoted by HPGD)
10. TXA2 -> Inactive Metabolites (promoted by HPGD)
11. PGE2 -> HSD11B1 (dashed line)
12. PGE2 -> Inactive Metabolites (promoted by HPGD)
13. HSD11B1 -> Cortisol
14. PGF2a + Calcium -> HSD11B1 (dashed line)
15. PGF2a -> Inactive Metabolites (promoted by HPGD)
16. S100A10 -> (ANXA3, ANXA8 (ANXA8L1), ANXA5, ANXA1, ANXA4, ANXA6, ANXA2)
17. (ANXA3, ANXA8 (ANXA8L1), ANXA5, ANXA1, ANXA4, ANXA6, ANXA2) -> prolactin release (dashed line)
18. (ANXA3, ANXA8 (ANXA8L1), ANXA5, ANXA1, ANXA4, ANXA6, ANXA2) -> S100A6
19. prolactin release -> PRL
20. S100A6 -> prolactin release
21. PGF2a -> (PTGIR, PTGDR, EP1 (PTGER1), PTGER4, FP (PTGFR), PTGER2, PTGER3)
22. (PTGIR, PTGDR, EP1 (PTGER1), PTGER4, FP (PTGFR), PTGER2, PTGER3) -> [Gq signaling pathway]
23. CYP11A1 -> Progesterone
24. Progesterone -> HPGD
25. Cortisone -> Cortisol (promoted by HSD11B1)
26. Cortisol -> Cortisone + HSD11B2
27. Cortisol -| HPGD (dashed line)

Members (30): EDNRA, PTGS2, EDNRB, PTGIS, S100A10, PRL, HPGD, ANXA3, TBXAS1, ANXA8L1, PTGIR, ANXA5, HSD11B1, PLA2G4A, PTGS1, PTGDS, ANXA1, PTGDR, CYP11A1, ANXA4, PTGER1, HSD11B2, PTGER4, PTGFR, ANXA6, SCGB1A1, PTGER2, PTGER3, ANXA2, EDN1

Compounds: Prostaglandin H2, Calcium, Cell Membrane Phospholipids, PGI2, Progesterone, PGE2, TXA2, Cortisol, Arachidonic Acid, PGF2a

Pathway name: Prostaglandin synthesis and regulation
Organism: Bos taurus. WikiPathways WP995.
This pathway was inferred from Homo sapiens pathway WP98 with a 96.0% conversion rate.
Classified as: prostaglandin metabolic pathway

A prostaglandin is any member of a group of lipid compounds that are derived enzymatically from fatty acids and have important functions in the animal body. Every prostaglandin contains 20 carbon atoms, including a 5-carbon ring. They are mediators and have a variety of strong physiological effects, such as regulating the contraction and relaxation of smooth muscle tissue.[1] Prostaglandins are not hormones, but autocrine or paracrine, which are locally acting messenger molecules. They differ from hormones in that they are not produced at a discrete site but in many places throughout the human body. Also, their target cells are present in the immediate vicinity of the site of their secretion (of which there are many).
The prostaglandins, together with the thromboxanes and prostacyclins, form the prostanoid class of fatty acid derivatives, a subclass of eicosanoids.
Source: Wikipedia ([[wikipedia:Prostaglandin]])

Adapted from Gross, G et al. 2000, Society for Gynecologic Investigation; 7:88-95

Linked pathways: Gq signaling pathway
Diagram labels: Cytoplasm; PG Synthases
Notes on components:
- S100A10: PMID: 12962548 relationship with Annexin 2
- SCGB1A1: PMID: 7615804, PMID: 3292559
- EDN1: PMID: 1474344
References:
- Gross G et al. (2000) Gene knockout mice in the study of parturition. J Soc Gynecol Investig. PMID 10785607